staphyloxanthin biosynthesis

Source: MetaCyc pathway diagram

Processes:
1. 2 (2E,6E)-farnesyl diphosphate => diphosphate + presqualene diphosphate
   catalysed by: SQS2 [endoplasmic reticulum]; SQS1 [endoplasmic reticulum]; squalene synthase; Squalene synthase-like 1; SQS [endoplasmic reticulum] (inhibited by zaragozic acid C [endoplasmic reticulum]); HpnD; squalene synthetase
2. presqualene diphosphate => diphosphate + 15-cis-4,4'-diapophytoene
3. H+ + FAD + 15-cis-4,4'-diapophytoene => all-trans-4,4'-diapophytofluene + FADH2
   catalysed by: CrtN (needs or is activated by FAD) (inhibited by diphenylamine); CrtN
4. all-trans-4,4'-diapophytofluene + H+ + FAD => FADH2 + all-trans-4,4'-diapo-ζ-carotene
   catalysed by: CrtN; CrtN (needs or is activated by FAD) (inhibited by diphenylamine)
5. all-trans-4,4'-diapo-ζ-carotene + H+ + FAD => all-trans-4,4'-diaponeurosporene + FADH2
   catalysed by: CrtN; CrtN (needs or is activated by FAD) (inhibited by diphenylamine)
6. 2 O2 + 2 A(H2) + all-trans-4,4'-diaponeurosporene => 4,4'-diaponeurosporenal + 2 A + 3 H2O
   catalysed by: CrtP
7. 4,4'-diaponeurosporenal + H2O + NAD+ => 2 H+ + 4,4'-diaponeurosporenoate + NADH
   catalysed by: AldH
8. 4,4'-diaponeurosporenoate + a nucleoside diphosphate-glucose => glucosyl-4,4'-diaponeurosporenoate + a nucleoside diphosphate
   catalysed by: CrtQ
9. 12-methyltetradecanoyl-coA + glucosyl-4,4'-diaponeurosporenoate => coenzyme A + staphyloxanthin
   catalysed by: CrtO

Identifier: PWY-5875
